3-N-methylgalacamine (cpd48319) in ModelSEED biochemistry

formula C13H28N2O8, charge 2, mass 340.373; SMILES C[NH2+][C@H]1C[C@@H]([NH3+])[C@H](O)[C@@H](O[C@@H]2O[C@H](CO)[C@H](O)[C@H](O)[C@H]2O)[C@@H]1O; InChIKey JYXZRDSLDACSBF-CEUUYEIXSA-P

MetaCyc CPD-25586

Formed in:
- UDP-D-galactopyranose + hyosamine <=> UDP + H+ + 3-N-methylgalacamine (rxn58915)
- S-Adenosyl-L-methionine + galacamine <=> S-Adenosyl-homocysteine + H+ + 3-N-methylgalacamine (rxn60027)
Consumed in:
- ADP-6''-amino-6''-deoxy-D-glycero-alpha-D-galacto-heptose + 3-N-methylgalacamine <=> ADP + H+ + 2'-epi-hygromycin C (rxn57238)
- 3-N-methylgalacamine <=> 3-N-methyltalamine (rxn60186)